Pathway: L-proline biosynthesis
Organism: Treponema pallidum subsp. pallidum (strain SS14)

Class: Amino-acid biosynthesis

Sub-pathway: L-glutamate 5-semialdehyde from L-glutamate
Step 1 of 2: Glutamate 5-kinase, gene proB (TPASS_0351), UniProt B2S2U8, EC 2.7.2.11
  L-glutamate + ATP = L-glutamyl 5-phosphate + ADP [RHEA:14877]
  Location: Cytoplasm
  Function: Catalyzes the transfer of a phosphate group to glutamate to form L-glutamate 5-phosphate.
  Evidence for the pathway: by sequence model
Step 2 of 2: Gamma-glutamyl phosphate reductase, gene proA (TPASS_0350), UniProt B2S2U7, EC 1.2.1.41
  L-glutamate 5-semialdehyde + phosphate + NADP(+) = L-glutamyl 5-phosphate + NADPH + H(+) [RHEA:19541]
  Location: Cytoplasm
  Evidence for the pathway: by sequence model
